# PRXCB
Organism: Arabidopsis thaliana

Receptors in cell-cell communication lists:
- RGS1 (Regulator of G protein signaling 1): listed by PlantPhoneDB; from BIOGRID